Organism: Homo sapiens

Steps:

1. F8 variant is not secreted
Failed reaction: it does not take place, and no products form. Normal inputs: Non-secretable F8 variant
Compartment: endoplasmic reticulum lumen
Hemophilia A (HA) is an X-linked, recessive coagulation disorder caused by lack of or a defective factor VIII (FVIII) (Salen P & Babiker HM 2019). FVIII values may be decreased in the circulation by mutations in F8 gene that affect protein synthesis and/or intracellular trafficking thus compromising its secretion (Pipe SW et al. 1996; Voorberg J et al. 1996; Roelse JC et al. 2000; Wei W et al. 2017, 2018). Nearly half of severe HA cases are caused by F8 intron 22 inversion (Inv22). This 0.6-Mb inversion splits the 186-kb F8 into two parts with opposite transcription directions (Pandey GS et al. 2013; Sauna ZE et al. 2015). The inverted 5′ part (141 kb) preserves the first 22 exons that are driven by the intrinsic F8 promoter, leading to a truncated F8 transcript due to the lack of the last 627 bp coding sequence of exons 23–26. Intron-22-inversion patients express the entire FVIII-amino-acid sequence intracellularly as 2 non-secreted polypeptides that are annotated here as F8 V2144_Y2351delinsHGVLENGKNWEPSYRW and F8 A20_M2143delinsMRIQDPGK (Pandey GS et al. 2013; Sauna ZE et al. 2015). Missense F8 variations that lead to disruption of N‐linked glycosylation attachment sites may affect the protein conformation and intracellular trafficking (Wei W et al. 2017; 2018). The F8 N601D/H/K and N2137Q mutations, which eliminate the native N-glycan of the A2 and C domains respectively dramatically decreased secretion (Wei W et al. 2017; 2018). Further, mutations near N-linked glycosylation sites, such as D599H/V, R602G, S603C/G, E600D/K, W604C/R etc., resulted in aberrant N601 glycosylation and also severely reduced the secretion of the A2 domain of FVIII, as no mutant proteins were detected in conditioned media (Wei W et al. 2017). A subgroup of missense mutations add new (ectopic) N-linked glycosylation sites to the non-B domian regions of FVIII. Investigation of all 19 such mutations found varied effects of these mutations on FVIII folding, stability, trafficking/secretion and activity, overall resulting in deficient forms of FVIII compared to the wild type protein (Wei W et al. 2018). Several other missense changes in exon 19 of the F8 gene (p.G2013R and p.R2016W) were found to cause splicing alterations thus impairing FVIII protein secretion and function (Donadon I et al. 2017). Further, F8 R2016W was quantitatively evaluated in lentiviral-mediated expression of FVIII protein and through F8 mRNA minigene and splicing assays to show that a nucleotide change may have pleiotropic effects impairing both protein biosynthesis/activity and also mRNA properties (Donadon I et al. 2017). Similar finding were reported for F8 D337N variant that also led to both splicing and synthesis abnormalities (Jourdy Y et al. 2019).
The Reactome event describes intracellular accumulation and/or decreased secretion of FVIII due to different HA-related genetic alterations spread throughout the F8 gene. The F8 variants are described in relation to changes in the protein sequence. Defective splicing events induced by F8 mutations are not shown here.
Where:
  Non-secretable F8 variant = any of F8 R612C, F8 N637S, F8 C348S, F8 R2326L, F8 R2326Q(20-2351), F8 N1941S, F8 N601D, F8 N601H, F8 N601K, F8 D599H, F8 D599V, F8 R602G, F8 S603C, F8 S603G, F8 S603R, F8 S603T, F8 E600D, F8 E600K, F8 E600Q, F8 W604C, F8 W604R, F8 M633T, F8 A488S, F8 A488T, F8 G720S, F8 D845E, F8 P947R, F8 E1057K, F8 H1066Y, F8 R1126W, F8 R1329H, F8 L1481P, F8 A1610S, F8 G2013R, F8 R2016W, F8 V2144_Y2351delinsHGVLENGKNWEPSYRW, F8 A20_M2143delinsMRIQDPGK, F8 N2137Q, F8 D337N, F8 C348R, F8 G1967D, F8 N1941D, F8 M633I, F8 G720D, F8 P2067L, F8 P2162L
  F8 V2144_Y2351delinsHGVLENGKNWEPSYRW: with Replacement of residues 2144 to 2351 by HGVLENGKNWEPSYRW
  F8 A20_M2143delinsMRIQDPGK: with Replacement of residues 20 to 2143 by MRIQDPGK
References, PMID: 24037092, 11380445, 8836140, 10691849, 29261993, 25406352, 29170251, 30690819, 8810344, 2107542, 28327546, 29444815

Participating genes (1): F8

Name of the pathway: Defective F8 secretion
Reactome R-HSA-9672397

Part of: Defective factor VIII causes hemophilia A

Hemophilia A (HA) is a bleeding disorder caused by lack of or a defective factor VIII (FVIII) protein and results from defects in the F8 gene (Peyvandi F et al. 2016).
In healthy individuals, FVIII is synthesized as a large glycoprotein of 2351 amino acids with a discrete domain structure: A1-A2-B-A3-C1-C2 (Wood WI et al. 1984; Vehar GA et al. 1984; Toole JJ et al. 1984). Upon synthesis, FVIII is translocated into the lumen of the endoplasmic reticulum (ER), where it undergoes extensive processing including cleavage of a signal peptide and N-linked glycosylation at asparagine residues (Kaufman RJ et al. 1988, 1997; Kaufman RJ 1998). In the ER lumen of mammalian cells FVIII interacts with the protein chaperones calnexin (CNX), calreticulin (CRT), and immunoglobulin-binding protein (BiP or GRP78) that facilitate proper folding of proteins prior to trafficking to the Golgi compartment (Marquette KA et al. 1995; Swaroop M et al. 1997; Pipe SW et al. 1998; Kaufman RJ et al. 1997; Kaufman RJ 1998). Trafficking from the ER to the Golgi compartment is facilitated by LMAN1 and multiple combined factor deficiency 2 (MCFD2) cargo receptor complex (Zhang B et al. 2005; Zheng, C et al. 2010, 2013). Within the Golgi apparatus, FVIII is subject to further processing, including modification of the N-linked oligosaccharides to complex-type structures, O-linked glycosylation, and sulfation of specific Tyr-residues (Kaufman RJ 1998). Upon secretion from the cell, FVIII is cleaved at two sites in the B-domain to form a heterodimer consisting of the heavy chain containing the A1-A2-B domains in a metal ion-dependent complex with the light chain consisting of the A3-C1-C2 domains (Kaufman RJ et al. 1997; Kaufman RJ 1998).
The Reactome event describes defects within the secretory pathway due to mutations in the F8 gene that can impair FVIII synthesis, folding, intracellular processing and transport which result in a lack or reduced levels of the plasma FVIII protein. The module includes also an event of defective post-translational tyrosine sulfonation of FVIII in the Golgi apparatus that is required for the optimal interaction between the secreted FVIII and the von Willebrand factor (VWF).
References, PMID: 3129422, 9525969, 8836140, 6438528, 6438527, 8810344, 15886209, 28327546, 29444815, 20817851, 11380445, 10691849, 9607108, 9305856, 6438526, 9657426, 2107542, 26897598, 7730335, 23709226